Left side:
- alpha-Neu5Ac-(2->3)-beta-D-Gal-(1->4)-beta-D-GlcNAc-(1->3)-beta-D-Gal-(1->4)-[alpha-L-Fuc-(1->3)]-beta-D-GlcNAc-(1->3)-beta-D-Gal-(1->4)-beta-D-GlcNAc [α-Neup5Ac-(2→3)-β-D-Galp-(1→4)-β-D-GlcpNAc-(1→3)-β-D-Galp-(1→4)-[α-L-Fucp-(1→3)]-β-D-GlcpNAc-(1→3)-β-D-Galp-(1→4)-β-D-GlcpNAc(1−)]: CHEBI:145401; formula C59H97N4O43, charge -1; SMILES CC(=O)N[C@H]1[C@H](O[C@H]2[C@@H](O)[C@@H](CO)O[C@@H](O[C@H]3[C@H](O[C@@H]4O[C@@H](C)[C@@H](O)[C@@H](O)[C@@H]4O)[C@@H](NC(C)=O)[C@H](O[C@H]4[C@@H](O)[C@@H](CO)O[C@@H](O[C@H]5[C@H](O)[C@@H](NC(C)=O)C(O)O[C@@H]5CO)[C@@H]4O)O[C@@H]3CO)[C@@H]2O)O[C@H](CO)[C@@H](O[C@@H]2O[C@H](CO)[C@H](O)[C@H](O[C@]3(C(=O)[O-])C[C@H](O)[C@@H](NC(C)=O)[C@H]([C@H](O)[C@H](O)CO)O3)[C@H]2O)[C@@H]1O
- GDP-beta-L-fucose [GDP-β-L-fucose(2−)]: CHEBI:57273; formula C16H23N5O15P2, charge -2; SMILES C[C@@H]1O[C@H](OP(=O)([O-])OP(=O)([O-])OC[C@H]2O[C@@H](n3cnc4c(=O)[nH]c(N)nc43)[C@H](O)[C@@H]2O)[C@@H](O)[C@H](O)[C@@H]1O
Right side:
- alpha-Neu5Ac-(2->3)-beta-D-Gal-(1->4)-[alpha-L-Fuc-(1->3)]-beta-D-GlcNAc-(1->3)-beta-D-Gal-(1->4)-[alpha-L-Fuc-(1->3)]-beta-D-GlcNAc-(1->3)-beta-D-Gal-(1->4)-beta-D-GlcNAc [α-Neup5Ac-(2→3)-β-D-Galp-(1→4)-[α-L-Fucp-(1→3)]-β-D-GlcpNAc-(1→3)-β-D-Galp-(1→4)-[α-L-Fucp-(1→3)]-β-D-GlcpNAc-(1→3)-β-D-Galp-(1→4)-β-D-GlcpNAc(1−)]: CHEBI:145400; formula C65H107N4O47, charge -1; SMILES CC(=O)N[C@H]1[C@H](O[C@H]2[C@@H](O)[C@@H](CO)O[C@@H](O[C@H]3[C@H](O)[C@@H](NC(C)=O)C(O)O[C@@H]3CO)[C@@H]2O)O[C@H](CO)[C@@H](O[C@@H]2O[C@H](CO)[C@H](O)[C@H](O[C@@H]3O[C@H](CO)[C@@H](O[C@@H]4O[C@H](CO)[C@H](O)[C@H](O[C@]5(C(=O)[O-])C[C@H](O)[C@@H](NC(C)=O)[C@H]([C@H](O)[C@H](O)CO)O5)[C@H]4O)[C@H](O[C@@H]4O[C@@H](C)[C@@H](O)[C@@H](O)[C@@H]4O)[C@H]3NC(C)=O)[C@H]2O)[C@@H]1O[C@@H]1O[C@@H](C)[C@@H](O)[C@@H](O)[C@@H]1O
- GDP [GDP(3−)]: CHEBI:58189; formula C10H12N5O11P2, charge -3; SMILES Nc1nc2c(ncn2[C@@H]2O[C@H](COP(=O)([O-])OP(=O)([O-])[O-])[C@@H](O)[C@H]2O)c(=O)[nH]1
- H(+) [hydron]: CHEBI:15378; formula H, charge 1; SMILES [H+]
Reaction SMILES (left to right): [H][C@@]1([C@H](O)[C@H](O)CO)O[C@@](O[C@H]2[C@@H](O)[C@@H](CO)O[C@@H](O[C@H]3[C@H](O)[C@@H](NC(C)=O)[C@H](O[C@H]4[C@@H](O)[C@@H](CO)O[C@@H](O[C@H]5[C@H](O[C@@H]6O[C@@H](C)[C@@H](O)[C@@H](O)[C@@H]6O)[C@@H](NC(C)=O)[C@H](O[C@H]6[C@@H](O)[C@@H](CO)O[C@@H](O[C@H]7[C@H](O)[C@@H](NC(C)=O)C(O)O[C@@H]7CO)[C@@H]6O)O[C@@H]5CO)[C@@H]4O)O[C@@H]3CO)[C@@H]2O)(C(=O)[O-])C[C@H](O)[C@H]1NC(C)=O.C[C@@H]1O[C@H](OP(=O)([O-])OP(=O)([O-])OC[C@H]2O[C@@H](N3/C=N\C4=C3N=C(N)NC4=O)[C@H](O)[C@@H]2O)[C@@H](O)[C@H](O)[C@@H]1O>>[H][C@@]1([C@H](O)[C@H](O)CO)O[C@@](O[C@H]2[C@@H](O)[C@@H](CO)O[C@@H](O[C@H]3[C@H](O[C@@H]4O[C@@H](C)[C@@H](O)[C@@H](O)[C@@H]4O)[C@@H](NC(C)=O)[C@H](O[C@H]4[C@@H](O)[C@@H](CO)O[C@@H](O[C@H]5[C@H](O[C@@H]6O[C@@H](C)[C@@H](O)[C@@H](O)[C@@H]6O)[C@@H](NC(C)=O)[C@H](O[C@H]6[C@@H](O)[C@@H](CO)O[C@@H](O[C@H]7[C@H](O)[C@@H](NC(C)=O)C(O)O[C@@H]7CO)[C@@H]6O)O[C@@H]5CO)[C@@H]4O)O[C@@H]3CO)[C@@H]2O)(C(=O)[O-])C[C@H](O)[C@H]1NC(C)=O.NC1=NC2=C(N=CN2[C@@H]2O[C@H](COP(=O)([O-])OP(=O)([O-])[O-])[C@@H](O)[C@H]2O)C(=O)N1.[H+]
Status: approved, chemically balanced.

Enzymes curated in Swiss-Prot (4 proteins, 4 organisms):
- Homo sapiens (Human): FUT7, Alpha-(1,3)-fucosyltransferase 7 (Q11130; physiological direction left-to-right; experimental; PMID:9473504)
- Bos taurus (Bovine): FUT7, Alpha-(1,3)-fucosyltransferase 7 (G3MZR2; physiological direction left-to-right; by similarity)
- Mus musculus (Mouse): Fut7, Alpha-(1,3)-fucosyltransferase 7 (Q11131; physiological direction left-to-right; by similarity)
- Rattus norvegicus (Rat): Fut7, Alpha-(1,3)-fucosyltransferase 7 (Q712G6; physiological direction left-to-right; by similarity)

Literature: PMID:9473504

These participants make up RHEA:62060: alpha-Neu5Ac-(2->3)-beta-D-Gal-(1->4)-beta-D-GlcNAc-(1->3)-beta-D-Gal-(1->4)-[alpha-L-Fuc-(1->3)]-beta-D-GlcNAc-(1->3)-beta-D-Gal-(1->4)-beta-D-GlcNAc + GDP-beta-L-fucose = alpha-Neu5Ac-(2->3)-beta-D-Gal-(1->4)-[alpha-L-Fuc-(1->3)]-beta-D-GlcNAc-(1->3)-beta-D-Gal-(1->4)-[alpha-L-Fuc-(1->3)]-beta-D-GlcNAc-(1->3)-beta-D-Gal-(1->4)-beta-D-GlcNAc + GDP + H(+)
Specific form of: an N-acetyl-alpha-neuraminyl-(2->3)-beta-D-galactosyl-(1->4)-N-acetyl-beta-D-glucosaminyl derivative + GDP-beta-L-fucose = an alpha-Neu5Ac-(2->3)-beta-D-Gal-(1->4)-[alpha-L-Fuc-(1->3)]-beta-D-GlcNAc derivative + GDP + H(+) (RHEA:56076)
